EC 1.8.5.8: eukaryotic sulfide quinone oxidoreductase (BRENDA) (part 1 of 2)
Reaction: hydrogen sulfide + glutathione + a quinone = S-sulfanylglutathione + a quinol
Class: Oxidoreductases > Acting on a sulfur group of donors > With a quinone or similar compound as acceptor
Synonyms: glutathione:CoQ reductase, HMT2, SQOR, SQR, Sqrdl, sulfide : quinone oxidoreductase, sulfide quinone oxidoreductase, sulfide:quinone oxidoreductase
MetaCyc pathways: sulfide oxidation IV (mitochondria)

Protein:
- Rattus norvegicus, Schizosaccharomyces pombe, Schizosaccharomyces pombe JS23 [Hildebrandt 2008, Vande Weghe 1999]
- A0A6B9CM12; Sinonovacula constricta [Shen 2020]
- Sqor (B0BMT9); Rattus norvegicus [Jackson 2022]
- Sqor (Q9R112); Mus musculus [Jackson 2022]
- SQOR (Q9Y6N5); Homo sapiens [Landry 2017, Jackson 2015, Jackson 2012, Augustyn 2017, Libiad 2014, Jackson 2022, Landry 2019, Landry 2021, Landry 2020, Jackson 2019]
- SQR (B0LD08); Arenicola marina [Hildebrandt 2008]
- SQR (H2KXA2); Urechis unicinctus [Ma 2011, Ma 2012]

Reaction and mechanism:
- hydrogen sulfide + glutathione + a quinone = S-sulfanylglutathione + a quinol (mechanisms of protein persulfidation, overview); Homo sapiens [Landry 2021]
- hydrogen sulfide + glutathione + a quinone = S-sulfanylglutathione + a quinol (proposed model for catalysis. The human SQOR reaction is initiated by nucleophilic attack of HS- at the distal cysteine, Cys379, to produce a charge-transfer (CT) complex of FAD with either Cys201S- or Cys379SS- (step 1). Nucleophilic attack of Cys201S- at the C(4a) position of FAD produces a covalent flavin adduct, 4a-adduct I (step 2). Reaction of 4a-adduct I with a sulfane sulfur acceptor (N:) generates 4a-adduct II and the thiolate form of Cys379 (step 3). Nucleophilic attack of Cys379S- at the sulfur atom in the 4a-adduct produces 1,5-dihydroFAD and regenerates the disulfide bridge (step 4). The catalytic cycle is completed upon transfer of electrons from 1,5-dihydro-FAD to CoQ); Homo sapiens [Jackson 2019]
- hydrogen sulfide + glutathione + a quinone = S-sulfanylglutathione + a quinol (the mechanism for sulfide oxidation is catalyzed by an active site cysteine trisulfide. SQR catalyzes two half reactions: (i) sulfur transfer from H2S to an acceptor via an active site cysteine persulfide (Cys-SSH) intermediate, and (ii) electron transfer from H2S to coenzyme Q10 (CoQ10) via an FADH2 intermediate. The first step in the proposed mechanism is addition of the sulfide anion to an active site disulfide between Cys201 and Cys379, generating a persulfide intermediate on Cys379 (379Cys-SSH) with concomitant release of the Cys201 thiolate. Formation of an electronic species is detected that is distinct from those seen in other members of the flavin disulfide reductase superfamily. In the final step, electron transfer to CoQ10 regenerates FAD and connects SQR to the electron transfer chain at the level of complex III. Reaction mechanism, overview); Homo sapiens [Landry 2019]
- hydrogen sulfide + glutathione + a quinone = S-sulfanylglutathione + a quinol (the reaction cycle proceeds via two half reactions. In the first half reaction, sulfide adds to the trisulfide at the solvent-accessible Cys379 to form a 379Cys-SSH persulfide. The bridging sulfur is retained on 201Cys-SS- persulfide, which forms an unusually intense charge transfer (CT) complex with FAD. Sulfur transfer from 379Cys-SSH to a small molecule acceptor leads to regeneration of the active site trisulfide with the concomitant two-electron reduction of FAD. In the second half reaction, FADH2 transfers electrons to CoQ10, regenerating the resting enzyme and linking sulfide oxidation to mitochondrial energy metabolism by supplying reduced CoQ10 to Complex III in the electron transport chain); Homo sapiens [Landry 2020]

Natural substrates and products:
- under physiological conditions, the primary sulfane sulfur acceptor for the SQOR reaction is GSH, generating glutathione persulfide (GSSH) as the product. Substrate promiscuity leads to dead-end complexes. Human SQOR exhibits remarkable substrate promiscuity, and in addition to sulfide, a number of nucleophiles can add to the resting trisulfide. The addition of alternative nucleophiles to resting SQOR leads to the corresponding 379Cys mixed disulfide and the 201Cys-SS- persulfide that forms an intense charge transfer (CT) complex with FAD. Unlike the sulfide-induced CT complex, which decays quickly to yield FADH2, the alternative CT complexes represent dead-end complexes and decay slowly at rates that approximate the respective dissociation rate constants (koff) for the nucleophiles. Although these dead-end complexes could entrap SQOR in an unproductive state, their formation is suppressed to some extent by the membrane environment of SQOR; Homo sapiens [Landry 2021]
- hydrogen sulfide + glutathione + a quinone -> S-sulfanylglutathione + a quinol; Homo sapiens, Rattus norvegicus, Arenicola marina, Urechis unicinctus [Landry 2017, Hildebrandt 2008, Ma 2012]
- hydrogen sulfide + glutathione + coenzyme Q -> S-sulfanylglutathione + reduced coenzyme Q; Homo sapiens [Landry 2021, Landry 2020]
- hydrogen sulfide + glutathione + coenzyme Q => S-sulfanylglutathione + reduced coenzyme Q; Homo sapiens [Jackson 2019]
- hydrogen sulfide + glutathione + quinone -> S-sulfanylglutathione + quinol; Homo sapiens [Landry 2019]
- hydrogen sulfide + glutathione + quinone => S-sulfanylglutathione + quinol; Homo sapiens, Rattus norvegicus, Mus musculus [Jackson 2022]
- hydrogen sulfide + glutathione + ubiquinone => S-sulfanylglutathione + ubiquinol; Sinonovacula constricta [Shen 2020]

Substrates and products:
- CoQ-binding pocket and substrate binding structures, overview. The entrance to the CoQ-binding pocket is located on the membrane-facing surface of human SQOR; Homo sapiens [Jackson 2019]
- SQOR accommodates alternative sulfane sulfur acceptors, e.g. small thiophilic acceptors. Structural basis for substrate promiscuity, overview; Homo sapiens [Landry 2021]
- no activity with DHLA, cysteamine, coenzyme A, hypotaurine, cysteine sulfinic acid, and thioredoxin; Homo sapiens [Libiad 2014]
- the rate of sulfide addition to the cysteine trisulfide of SQOR is estimated to much higher than the rate of sulfide addition to cysteine disulfide in solution. The subsequent formation of persulfide rather than thiolate intermediate on Cys201 also enhances its reactivity for facilitating sulfur transfer and electron movement via the putative C4a adduct. Computational modeling, overview; Homo sapiens [Landry 2020]
- the substrate promiscuity of SQR is expanded to include CoA as an alternate sulfur acceptor, forming CoA-SSH. Postulation of a different mechanism for human SQR by assigning the 201Cys-SS- (versus the Cys201 thiolate) as the species involves in charge-transfer (CT) complex formation with FAD, and 379Cys-SSH as the sulfane sulfur donor to an external acceptor. Since the absorption spectrum of CoA interfers with monitoring CoQ1 reduction at 278 nm in the steady-state SQR assay, an alternative coupled assay is developed using persulfide dioxygenase (PDO), which oxidizes CoA-SSH in an O2-dependent reaction. Michaelis-Menten analysis of SQR activity at varying CoA concentrations, overview; Homo sapiens [Landry 2019]
- GSH + coenzyme Q1 -> GSSG + reduced coenzyme Q1; Homo sapiens [Augustyn 2017]
- hydrogen sulfide + CoA + coenzyme Q1 -> CoA-SSH + H+ + reduced coenzyme Q1; Homo sapiens [Landry 2019]
- hydrogen sulfide + coenzyme Q1 -> hydrogen disulfide + reduced coenzyme Q1; Homo sapiens [Augustyn 2017]
- hydrogen sulfide + coenzyme Q2 -> ?; Schizosaccharomyces pombe, Schizosaccharomyces pombe JS23 [Vande Weghe 1999]
- hydrogen sulfide + cysteine + coenzyme Q1 -> ?; Homo sapiens [Libiad 2014]
- hydrogen sulfide + glutathione + coenzyme Q -> S-sulfanylglutathione + reduced coenzyme Q; Homo sapiens [Landry 2017, Jackson 2015]
- hydrogen sulfide + glutathione + coenzyme Q1 -> ?; Homo sapiens [Jackson 2012]
- hydrogen sulfide + glutathione + coenzyme Q1 -> glutathione persulfide + H+ + reduced coenzyme Q1; Homo sapiens [Augustyn 2017, Landry 2019]
- hydrogen sulfide + glutathione + coenzyme Q1 -> S-sulfanylglutathione + reduced coenzyme Q1; Homo sapiens [Libiad 2014]
- hydrogen sulfide + glutathione + coenzyme Q10 -> S-sulfanylglutathione + reduced coenzyme Q10; Urechis unicinctus [Ma 2012]
- hydrogen sulfide + glutathione + decylubiquinone -> S-sulfanylglutathione + decylubiquinol; Homo sapiens [Landry 2019, Landry 2021]
- hydrogen sulfide + glutathione + decylubiquinone => S-sulfanylglutathione + decylubiquinol; Homo sapiens, Rattus norvegicus, Mus musculus [Jackson 2022]
- hydrogen sulfide + homocysteine + coenzyme Q1 -> ?; Homo sapiens [Libiad 2014]
- hydrogen sulfide + sulfide + coenzyme Q -> ?; Homo sapiens [Landry 2017]
- hydrogen sulfide + sulfide + coenzyme Q1 -> ?; Homo sapiens [Libiad 2014]
- hydrogen sulfide + sulfite + coenzyme Q -> ?; Homo sapiens [Landry 2017]
- hydrogen sulfide + sulfite + coenzyme Q1 -> thiosulfate + reduced coenzyme Q1; Homo sapiens [Libiad 2014]
- Na2S + glutathione + coenzyme Q1 -> S-sulfanylglutathione + reduced coenzyme Q1 + 2 Na+; Homo sapiens [Landry 2020]
- sulfide + coenzyme Q2 -> ?; Urechis unicinctus [Ma 2011]
- sulfide + ubiquinone -> ?; Urechis unicinctus [Ma 2011]

Cofactors:
- molecular dynamics simulations and QM/MM reactivity predictors for a disulfide versus trisulfide cofactor involving FAD, overview; Homo sapiens [Landry 2020]
- coenzyme Q; Homo sapiens [Landry 2020, Jackson 2019]
- coenzyme Q10 (CoQ10); Homo sapiens [Landry 2019]
- decylubiquinone; Homo sapiens, Rattus norvegicus, Mus musculus [Jackson 2022, Landry 2019]
- FAD; Homo sapiens, Schizosaccharomyces pombe [Landry 2017, Jackson 2012, Vande Weghe 1999]
- FAD (required); Homo sapiens [Landry 2019, Landry 2021, Landry 2020]
- FAD (required, FAD is noncovalently bound in an extended conformation and is in the oxidized state. The first Rossmann fold starts near the N-terminus and binds the ADP portion of FAD. The second Rossmann fold is closer to the isoalloxazine ring of FAD but is mostly positioned at least 10 A away from the flavin ring with one notable exception. FAD is bound in an extended conformation. Its interactions with the protein include 12 hydrogen bonds and electrostatic interactions with two helix dipoles. Two basic residues, Lys207 and Lys418, lie above the flavin's re- and si-face, respectively with their respective epsilon-amino groups 3.2 and 3.3 A from a carbonyl oxygen in the isoalloxazine ring (O4). Binding site structure, overview); Homo sapiens [Jackson 2019]
- FAD (the deduced ScSQR protein contains conserved FAD-binding domains, comprising residues 32-59, 121-134, and 306-331); Sinonovacula constricta [Shen 2020]
- ubiquinone; Sinonovacula constricta [Shen 2020]

Activators (+):
- EDTA (109.33% activity at 5 mM); Urechis unicinctus [Ma 2011]
- glutathione (110.52% activity at 5 mM); Urechis unicinctus [Ma 2011]

Inhibitors (-):
- inhibitor identification by high-throughput screening of a small-molecule library, followed by focused medicinal chemistry optimization and structure-based design. STI1 is able to inhibit hypertrophic growth of neonatal rat ventricular cardiomyocytes (NRVMs) and H9c2 cells induced by various agonists, e.g. angiotensin II; Rattus norvegicus [Jackson 2022]
- inhibitor identification by high-throughput screening of a small-molecule library, followed by focused medicinal chemistry optimization and structure-based design. The coenzyme Q-binding pocket in human SQOR is a druggable target. Discovery of over 500 compounds that inhibit SQOR with IC50 below 0.02 mM, and discovery of a potent series (class A/A') of SQOR inhibitors, which block substrate access to the CoQ-binding site leading to competitive inhibition; Homo sapiens, Mus musculus [Jackson 2022]
- not inhibited by up to 2 mM H2S; Arenicola marina [Hildebrandt 2008]
- 2-ethoxy-4-(4-fluorophenyl)-5H-indeno[1,2-b]pyridine-3-carbonitrile (HTS12441); Homo sapiens, Mus musculus, Rattus norvegicus [Jackson 2022]
- 2-methoxy-4-phenyl-5H-indeno[1,2-b]pyridine-3-carbonitrile (RH00520); Homo sapiens, Mus musculus, Rattus norvegicus [Jackson 2022]
- 4-(2-chlorophenyl)-2-methoxy-5H-indeno[1,2-b]pyridine-3-carbonitrile (HTS12442); Homo sapiens, Mus musculus, Rattus norvegicus [Jackson 2022]
- 4-(4-aminophenyl)-6-methoxy-3'-methyl[2,2'-bipyridine]-5-carbonitrile (STI1, SQOR-targeted inhibitor 1, STI1 is a potent and highly selective inhibitor of SQOR. STI1 is a competitive inhibitor that binds with high selectivity to the coenzyme Q-binding pocket in SQOR. STI1 exhibits very low cytotoxicity and attenuats the hypertrophic response of neonatal rat ventricular cardiomyocytes and H9c2 cells induced by neurohormonal stressors); Rattus norvegicus [Jackson 2022]
- 4-(4-aminophenyl)-6-methoxy-3'-methyl[2,2'-bipyridine]-5-carbonitrile (STI1, SQOR-targeted inhibitor 1, STI1 is a potent and highly selective inhibitor of SQOR. The first-in-class inhibitor of sulfide:quinone oxidoreductase binds to the CoQ-binding pocket in SQOR and protects against adverse cardiac remodeling and heart failure); Mus musculus [Jackson 2022]
- 4-(4-aminophenyl)-6-methoxy-3'-methyl[2,2'-bipyridine]-5-carbonitrile (STI1, SQOR-targeted inhibitor 1, STI1 is a potent and highly selective inhibitor of SQOR. The first-in-class inhibitor of sulfide:quinone oxidoreductase binds to the CoQ-binding pocket in human SQOR and protects against adverse cardiac remodeling and heart failure. Ability of STI1 to protect against pathological remodelling of the left ventricle and the progression to heart failure patients with reduced ejection fraction (HFrEF). Docking of STI1 to ligand-free SQOR (PDB ID 6M06) and modeling of the SQOR-STI1 complex); Homo sapiens [Jackson 2022]
- cyanide (cyanide treatment destabilized human SQOR and leads to its inactivation with concomitant loss of the bridging sulfane sulfur. Addition of sulfide to inactive cyanide treated enzyme leads to recovery of active SQOR, indicating that the oxidation state of the active site cysteines is preserved upon cyanide treatment. Crystallization of SQOR with cyanide led to the capture of a 379Cys N-(201Cys-disulfanyl)-methanimido thioate intermediate. Spectral and kinetic characterization of cyanolysis-induced dismantling followed by sulfide-dependent rebuilding of the trisulfide cofactor, proposed mechanism for cyanolysis and cysteine trisulfide rebuilding in SQOR, overview); Homo sapiens [Landry 2020]
- ethyl [(3-cyano-4,6-diphenylpyridin-2-yl)oxy]acetate (HTS07545); Homo sapiens, Mus musculus, Rattus norvegicus [Jackson 2022]
- H2S (the enzyme activity decreases when the ambient sulfide concentration exceeds 0.3 mM); Rattus norvegicus [Hildebrandt 2008]
- Zn2+ (80.32% residual activity at 5 mM); Urechis unicinctus [Ma 2011]

Ki:
- 0.0000048 mM for 2-ethoxy-4-(4-fluorophenyl)-5H-indeno[1,2-b]pyridine-3-carbonitrile (pH and temperature not specified in the publication); Homo sapiens [Jackson 2022]
- 0.0000115 mM for 2-methoxy-4-phenyl-5H-indeno[1,2-b]pyridine-3-carbonitrile (pH and temperature not specified in the publication); Homo sapiens [Jackson 2022]
- 0.0000144 mM for 4-(4-aminophenyl)-6-methoxy-3'-methyl[2,2'-bipyridine]-5-carbonitrile (pH and temperature not specified in the publication); Homo sapiens [Jackson 2022]
- 0.000174 mM for 4-(2-chlorophenyl)-2-methoxy-5H-indeno[1,2-b]pyridine-3-carbonitrile (pH and temperature not specified in the publication); Homo sapiens [Jackson 2022]

IC50:
- 0.0000094 mM for 2-ethoxy-4-(4-fluorophenyl)-5H-indeno[1,2-b]pyridine-3-carbonitrile (pH and temperature not specified in the publication); Homo sapiens [Jackson 2022]
- 0.000021 mM for 2-methoxy-4-phenyl-5H-indeno[1,2-b]pyridine-3-carbonitrile (pH and temperature not specified in the publication); Homo sapiens [Jackson 2022]
- 0.000029 mM for 4-(4-aminophenyl)-6-methoxy-3'-methyl[2,2'-bipyridine]-5-carbonitrile (pH and temperature not specified in the publication); Homo sapiens [Jackson 2022]
- 0.00003 mM for ethyl [(3-cyano-4,6-diphenylpyridin-2-yl)oxy]acetate (pH and temperature not specified in the publication); Homo sapiens [Jackson 2022]
- 0.00034 mM for 4-(2-chlorophenyl)-2-methoxy-5H-indeno[1,2-b]pyridine-3-carbonitrile (pH and temperature not specified in the publication); Homo sapiens [Jackson 2022]

KM:
- Michaelis-Menten analysis of SQR activity at varying CoA concentrations. Pre-steady state kinetic analysis of ndSQR-mediated sulfur transfer to CoA; Homo sapiens [Landry 2019]
- substrate promiscuity and comparative kinetic analysis; Homo sapiens [Landry 2021]
- 0.00287 mM for hydrogen sulfide (at pH 7.4 and 25°C); Rattus norvegicus [Hildebrandt 2008]
- 0.005 mM for Sulfide (with cysteine as acceptor, at pH 7.4 and 37°C); Homo sapiens [Libiad 2014]
- 0.007 mM for Sulfide (with homocysteine as acceptor, at pH 7.4 and 37°C); Homo sapiens [Libiad 2014]
- 0.008 mM for glutathione (enzyme in nanodiscs, at pH 6.8 and 25°C); Homo sapiens [Landry 2017]
- 0.008 mM for glutathione (solubilized enzyme, at pH 6.8 and 25°C); Homo sapiens [Landry 2017]
- 0.00994 mM for hydrogen sulfide (at pH 7.4 and 25°C); Arenicola marina [Hildebrandt 2008]
- 0.01 mM for Sulfide (with glutathione as acceptor, at pH 7.4 and 37°C); Homo sapiens [Libiad 2014]
- 0.0156 mM for ubiquinone (at pH 8.5 and 37°C); Urechis unicinctus [Ma 2011]
- 0.043 mM for Sulfide (with ubiquinone as cosubstrate, at pH 8.5 and 37°C); Urechis unicinctus [Ma 2011]
- 0.13 mM for Sulfide (with sulfite as acceptor, at pH 7.4 and 37°C); Homo sapiens [Libiad 2014]
- 0.19 mM for sulfite (solubilized enzyme, at pH 6.8 and 25°C); Homo sapiens [Landry 2017]
- 0.22 mM for sulfite (at pH 7.4 and 37°C); Homo sapiens [Libiad 2014]
- 0.23 mM for Sulfide (enzyme in nanodiscs, at pH 6.8 and 25°C); Homo sapiens [Landry 2017]
- 0.26 mM for sulfite (enzyme in nanodiscs, at pH 6.8 and 25°C); Homo sapiens [Landry 2017]
- 0.32 mM for Sulfide (at pH 7.4 and 37°C); Homo sapiens [Libiad 2014]
- 0.35 mM for Sulfide (solubilized enzyme, at pH 6.8 and 25°C); Homo sapiens [Landry 2017]
- 2 mM for hydrogen sulfide (at pH 7.8 and 25°C); Schizosaccharomyces pombe [Vande Weghe 1999]
- 2-3 mM for cysteine (at pH 7.4 and 37°C); Homo sapiens [Libiad 2014]
- 22 mM for glutathione (at pH 7.4 and 37°C); Homo sapiens [Libiad 2014]
- 22 mM for homocysteine (at pH 7.4 and 37°C); Homo sapiens [Libiad 2014]

kcat:
- 113 s-1 for Sulfide (with sulfite as acceptor, at pH 7.4 and 37°C); Homo sapiens [Libiad 2014]
- 128 s-1 for glutathione (enzyme in nanodiscs, at pH 6.8 and 25°C); Homo sapiens [Landry 2017]
- 373 s-1 for Sulfide (at pH 7.4 and 37°C); Homo sapiens [Libiad 2014]
- 382 s-1 for sulfite (solubilized enzyme, at pH 6.8 and 25°C); Homo sapiens [Landry 2017]
- 62 s-1 for Sulfide (solubilized enzyme, at pH 6.8 and 25°C); Homo sapiens [Landry 2017]
- 650 s-1 for sulfite (enzyme in nanodiscs, at pH 6.8 and 25°C); Homo sapiens [Landry 2017]
- 74 s-1 for Sulfide (with homocysteine as acceptor, at pH 7.4 and 37°C); Homo sapiens [Libiad 2014]
- 84 s-1 for Sulfide (enzyme in nanodiscs, at pH 6.8 and 25°C); Homo sapiens [Landry 2017]
- 89 s-1 for glutathione (solubilized enzyme, at pH 6.8 and 25°C); Homo sapiens [Landry 2017]
- 92 s-1 for Sulfide (with cysteine as acceptor, at pH 7.4 and 37°C); Homo sapiens [Libiad 2014]
- 94 s-1 for Sulfide (with glutathione as acceptor, at pH 7.4 and 37°C); Homo sapiens [Libiad 2014]

kcat/KM:
- 11 mM-1 s-1 for glutathione (solubilized enzyme, at pH 6.8 and 25°C); Homo sapiens [Landry 2017]
- 11000 mM-1 s-1 for Sulfide (with glutathione as acceptor, at pH 7.4 and 37°C); Homo sapiens [Libiad 2014]
- 13000 mM-1 s-1 for Sulfide (with homocysteine as acceptor, at pH 7.4 and 37°C); Homo sapiens [Libiad 2014]
- 16 mM-1 s-1 for glutathione (enzyme in nanodiscs, at pH 6.8 and 25°C); Homo sapiens [Landry 2017]
- 1700 mM-1 s-1 for sulfite (at pH 7.4 and 37°C); Homo sapiens [Libiad 2014]
- 180 mM-1 s-1 for Sulfide (solubilized enzyme, at pH 6.8 and 25°C); Homo sapiens [Landry 2017]
- 19000 mM-1 s-1 for Sulfide (with cysteine as acceptor, at pH 7.4 and 37°C); Homo sapiens [Libiad 2014]
- 2000 mM-1 s-1 for sulfite (solubilized enzyme, at pH 6.8 and 25°C); Homo sapiens [Landry 2017]
- 23.1 mM-1 s-1 for Sulfide (at pH 7.4 and 37°C); Homo sapiens [Libiad 2014]
- 2500 mM-1 s-1 for sulfite (enzyme in nanodiscs, at pH 6.8 and 25°C); Homo sapiens [Landry 2017]
- 29000 mM-1 s-1 for Sulfide (with sulfite as acceptor, at pH 7.4 and 37°C); Homo sapiens [Libiad 2014]
- 370 mM-1 s-1 for Sulfide (enzyme in nanodiscs, at pH 6.8 and 25°C); Homo sapiens [Landry 2017]
- 4.1 mM-1 s-1 for cysteine (at pH 7.4 and 37°C); Homo sapiens [Libiad 2014]
- 4.2 mM-1 s-1 for homocysteine (at pH 7.4 and 37°C); Homo sapiens [Libiad 2014]
- 5.1 mM-1 s-1 for glutathione (at pH 7.4 and 37°C); Homo sapiens [Libiad 2014]

Specific activity:
- 5.12 µmol/min/mg (at pH 8.0 and 25°C); Urechis unicinctus [Ma 2011]

Function:
- molecular basis for the enzyme's ability to catalyze sulfane sulfur transfer reactions with structurally diverse acceptors, molecular basis for the enzyme's ability to catalyze sulfane sulfur transfer reactions with structurally diverse acceptors, overview. Human SQOR contains unique features: an electro-positive surface depression implicated as a binding site for sulfane sulfur acceptors and postulated to funnel negatively charged substrates to a hydrophilic H2S-oxidizing active site, which is connected to a hydrophobic internal tunnel that binds coenzyme Q. The enzyme has a unique binding site for sulfane sulfur acceptors. The two active-site cysteine residues (Cys201, Cys379) lie just above the re-face of the flavin ring. In both the SeMet-substituted and native enzyme structures, these cysteine residues are linked by a bridging sulfur to form thiocystine (Cys-S-S-S-Cys). Structure-analysis relationship, overview. The two C-terminal helices lie in the plane of the mitochondrial membrane, with their hydrophobic faces communicating with the membrane interior. This monotopic mode of association allows the enzyme to gain access to its hydrophobic electron acceptor, CoQ. The position of the C-terminal helix is likely perturbed by a crystal contact with the penultimate helix in a symmetry-related molecule. Thus, the last residue in the C-terminal helix, Glu452, forms hydrogen bonds with residues (Arg411, Leu412, Ser413) in the penultimate helix of the adjacent chain; Homo sapiens [Jackson 2019]
- structural basis for catalytic promiscuity in SQOR, overview. Electrostatic surface potential map of the SQOR monomer, revealing a large electropositive cavity containing the exposed 379Cys-SSH persulfide. GSH is docked in the cavity, binding structure analysis; Homo sapiens [Landry 2021]
- structures of human SQOR reveal a sulfur atom bridging the SQOR active site cysteines in a trisulfide configuration. Computational modeling and molecular dynamics simulations revealed an about 105fold rate enhancement for nucleophilic addition of sulfide into the trisulfide versus a disulfide cofactor. The cysteine trisulfide in SQOR is thus critical for activity and provides a significant catalytic advantage over a cysteine disulfide. Descriptors of intrinsic reactivity derived from the electronic structure of Cys379 and Cys201 are calculated at the QM/MM level in the framework of a conceptual DFT. DFT-PCM modeling of reaction mechanisms and barriers for sulfide nucleophilic attack, detailed overview; Homo sapiens [Landry 2020]
- the deduced ScSQR protein contains conserved FAD-binding domains, two cysteine residues (C190 and C371), two histidines (H68 and H282), and one glutamic acid (E147), which are the essential elements for the catalytic mechanism of SQR; Sinonovacula constricta [Shen 2020]
- the large cavity extending from the matrix face to the active site exposes Cys379 and explains the vulnerability of solubilized SQR to errant attack by nucleophiles (sulfite, GSH, homocysteine, cysteine and methanethiol). Docking models reveal that either GSH or CoA can be accommodated at the mouth of the cavity with their thiol moieties oriented to interact with the 379Cys-SSH intermediate. The significantly greater intracellular concentration of GSH than sulfite or methanethiol, except perhaps under pathological conditions, is predicted to favor GSSH formation. Overall structure and active site architecture of SQR, overview. The sulfur substrate entry site is on the matrix side, CoQ entry from the mitochondrial membrane side; Homo sapiens [Landry 2019]
- evolution (SQOR is a member of the diverse and extensive flavin disulfide reductase (FDR) superfamily. Group 4 FDRs, which includes SQOR, are the most diverse both structurally and functionally. SQORs contain two redox active cysteines that are widely separated in the primary sequence but are spatially proximal. A hallmark of this subgroup is that they can utilize diverse substrates. Many members, including SQOR and flavocytochrome c sulfide dehydrogenase (FCSD), do not use pyridine nucleotides, but instead, substitute CoQ (in SQOR), or cytochrome c (in FCSD) as an electron acceptor. In both of these cases, the enzymes oxidize sulfide. SQOR utilizes several of the chemical principles common to the FDR superfamily, as well as some unique sulfurbased chemistry during the catalytic cycle); Homo sapiens [Landry 2021]
- evolution (human SQOR belongs to a family of flavoprotein disulfide reductases (FDR), members of which contain a pair of redox-active cysteine residues that typically form a disulfide in the resting enzyme); Homo sapiens [Jackson 2019]
- evolution (sulfide quinone oxidoreductase (SQOR) is a member of the flavin disulfide reductase superfamily); Homo sapiens [Landry 2020]
- malfunction (STI1 dramatically improves survival, preserves cardiac function, and prevents the progression to HFrEF by impeding the transition from compensated to decompensated left ventricle hypertrophy); Homo sapiens [Jackson 2022]
- malfunction (cyanolysis leads to reversible loss of SQOR activity that is restored in the presence of sulfide. Inherited deficiency of SQOR presents as Leigh disease. Cyanolysis of the bridging sulfur decreases enzyme SQOR protein stability); Homo sapiens [Landry 2020]
- malfunction (inherited deficiency of SQOR presents as a cause of Leigh disease with decreased complex IV activity. The symptoms include lactic acidosis, multi-organ failure, neurological disorders, and Leigh-like brain lesions. Two patients who are siblings are homozygous for the Glu213Lys mutation, affecting a residue that is remote from the active site, but predicted to disrupt hydrogen bonding with neighboring arginine residues. The third patient is homozygous for a single base pair deletion (c446delT) in the SQOR gene, predicted to lead to mRNA degradation or production of nonfunctional enzyme due to the resulting frameshift. The mutations lead to greatly diminished SQOR levels in tissues expressing the Glu213Lys mutation while SQOR is not detected in fibroblasts carrying the deletion mutation. Complex IV activity but not its assembly is adversely affected by SQOR deficiency. The gastrointestinal defects and accumulation of acylcarnitines reported for ETHE1 deficiency are not seen in SQOR deficiency although elevated H2S is reported for both conditions); Homo sapiens [Landry 2021]
- malfunction (treatment of transverse aortic constriction (TAC) mice with enzyme SQOR inhibitor STI1 mitigates the development of cardiomegaly, pulmonary congestion, dilatation of the left ventricle, and cardiac fibrosis and decreases the pressure gradient across the aortic constriction. STI1 dramatically improves survival, preserves cardiac function, and prevents the progression to HFrEF by impeding the transition from compensated to decompensated left ventricle hypertrophy); Rattus norvegicus [Jackson 2022]
- malfunction (treatment of transverse aortic constriction (TAC) mice with enzyme SQOR inhibitor STI1 mitigates the development of cardiomegaly, pulmonary congestion, dilatation of the left ventricle, and cardiac fibrosis and decreases the pressure gradient across the aortic constriction. STI1 mitigates the pressure gradient across the aortic constriction created by TAC); Mus musculus [Jackson 2022]
- metabolism (hydrogen sulfide (H2S) is a potent signalling molecule that activates diverse cardioprotective pathways by posttranslational modification (persulfidation) of cysteine residues in upstream protein targets. Heart failure patients with reduced ejection fraction (HFrEF) exhibit low levels of H2S. Sulfide:quinone oxidoreductase (SQOR) catalyses the first irreversible step in the metabolism of H2S and plays a key role in regulating H2S-mediated signalling); Homo sapiens [Jackson 2022]
- metabolism (hydrogen sulfide (H2S) is a potent signalling molecule that activates diverse cardioprotective pathways by posttranslational modification (persulfidation) of cysteine residues in upstream protein targets. Sulfide:quinone oxidoreductase (SQOR) catalyses the first irreversible step in the metabolism of H2S and plays a key role in regulating H2S-mediated signalling); Rattus norvegicus, Mus musculus [Jackson 2022]
- metabolism (sulfide quinone oxidoreductase (SQOR) catalyzes the first and committing step in the mitochondrial sulfide oxidation pathway, overview. Hydrogen sulfide (H2S) is an environmental toxin and a heritage of ancient microbial metabolism, acting as a neuromodulator. While many physiological responses have been attributed to low H2S levels, higher levels inhibit complex IV in the electron transport chain. To prevent respiratory poisoning, a dedicated set of enzymes that make up the mitochondrial sulfide oxidation pathway exists to clear H2S. The committed step in this pathway is catalyzed by sulfide quinone oxidoreductase (SQOR), which couples sulfide oxidation to coenzyme Q10 reduction in the electron transport chain. The SQOR reaction prevents H2S accumulation and generates highly reactive persulfide species as products. These can be further oxidized or can modify cysteine residues in proteins by persulfidation. Alternatively, sulfite is oxidized to sulfate by sulfite oxidase, which resides in the intermembrane space. Electrons from the sulfide oxidation pathway enter the electron transfer chain at the level of Complex III (from SQOR) and cytochrome c/Complex IV (from sulfite oxidase). Interplay of sulfide and butyrate oxidation. The activities of SQOR and ACADS both drive electrons into the mitochondrial Q pool, which restricts the capacity for sulfide oxidation during acute H2S exposure. As a countermeasure, SQOR can catalyze the formation of CoA-SSH, a tightbinding inhibitor of ACADs. Inhibition of ACADS by CoA-SSH relieves competition for the Q pool to prioritize sulfide oxidation. Under certain pathological conditions, such as sulfite oxidase deficiency that is marked by elevated sulfite, oxidative stress conditions that lead to GSH depletion, or periodontitis marked by elevated methanethiol, adventitious nucleophilic additions into the active site trisulfide in SQOR can become physiologically relevant and lead to impaired H2S clearance. Sulfide oxidation by SQOR can exert a direct influence on bioenergetics via the mitochondrial CoQ pool, which represents a major redox nexus. Coupling of SQOR activity to the CoQ pool creates intersections between sulfide metabolism and: 1. complex I, which oxidizes NADH, 2. complex II, which oxidizes succinate and FADH2, 3. dihydroorotate dehydrogenase, which is involved in de novo pyrimidine biosynthesis, 4. glycerol-3-phosphate dehydrogenase, which links to both carbohydrate and lipid metabolism, and 5. the electron-transferring flavoprotein dehydrogenase, which is involved in fatty acid and branched chain amino acid metabolism. Acute exposure to high H2S levels in the colon, with a consequent decrease in the CoQ/CoQH2 ratio could limit other activities that rely on an oxidized CoQ pool. Thus, in addition to respiratory inhibition, H2S oxidation can also inhibit other oxidative metabolic pathways); Homo sapiens [Landry 2021]
- metabolism (sulfide quinone oxidoreductase (SQOR) catalyzes the first step in sulfide clearance, coupling H2S oxidation to coenzyme Q reduction); Homo sapiens [Landry 2020]
- metabolism (sulfide:quinone oxidoreductase (SQOR) catalyzes the first irreversible step in the mitochondrial metabolism of hydrogen sulfide (H2S). SQOR plays a major role in controlling physiological levels of H2S and sits at a key pharmacological intervention point); Homo sapiens [Jackson 2019]
- physiological function (SQOR plays a major role in controlling physiological levels of H2S. SQOR catalyzes a two-electron oxidation of H2S to sulfane sulfur (S0). It uses coenzyme Q (CoQ) as electron acceptor and sulfite or glutathione as sulfane sulfur acceptor in reactions that produce thiosulfate or glutathione persulfide (GSS-), respectively); Homo sapiens [Jackson 2019]
- physiological function (due to the little exchange of seawater and to anoxic conditions, Sinonovacula constricta is exposed to considerable amounts of sulfide during low tide, but exhibits strong sulfide tolerance. Mitochondrial sulfide oxidation is a particular defense strategy against sulfide toxicity of sulfide-tolerant organisms, for which sulfide:quinone oxidoreductase (SQR) is the first key enzyme. In order to investigate the mechanism of sulfide tolerance including ScSQR. Th enzyme has an important role in protecting cells from sulfide stress by participating in mitochondrial sulfide detoxification, it catalyzes electron transfer from sulfide to ubiquinone through the FAD cofactor); Sinonovacula constricta [Shen 2020]

References:
[Landry 2017] Landry, A.; Ballou, D.; Banerjee, R. H2S oxidation by nanodisc-embedded human sulfide quinone oxidoreductase (2017), J. Biol. Chem., 292, 11641-11649 .
[Jackson 2015] Jackson, M.R.; Melideo, S.L.; Jorns, M.S. Role of human sulfide quinone oxidoreductase in H2S metabolism (2015), Methods Enzymol., 554, 255-270 .
[Jackson 2012] Jackson, M.; Melideo, S.; Jorns, M. Human sulfide quinone oxidoreductase catalyzes the first step in hydrogen sulfide metabolism and produces a sulfane sulfur metabolite (2012), Biochemistry, 51, 6804-6815 .
[Augustyn 2017] Augustyn, K.; Jackson, M.; Jorns, M. Use of tissue metabolite analysis and enzyme kinetics to discriminate between alternate pathways for hydrogen sulfide metabolism (2017), Biochemistry, 56, 986-996 .
[Hildebrandt 2008] Hildebrandt, T.; Grieshaber, M. Three enzymatic activities catalyze the oxidation of sulfide to thiosulfate in mammalian and invertebrate mitochondria (2008), FEBS J., 275, 3352-3361 .
[Vande Weghe 1999] Vande Weghe, J.; Ow, D. A fission yeast gene for mitochondrial sulfide oxidation (1999), J. Biol. Chem., 274, 13250-13257 .
[Libiad 2014] Libiad, M.; Yadav, P.; Vitvitsky, V.; Martinov, M.; Banerjee, R. Organization of the human mitochondrial hydrogen sulfide oxidation pathway (2014), J. Biol. Chem., 289, 30901-30910 .
[Ma 2011] Ma, Y.; Zhang, Z.; Shao, M.; Kang, K.; Tan, Z.; Li, J. Sulfide quinone oxidoreductase from echiuran worm Urechis unicinctus (2011), Mar. Biotechnol., 13, 93-107 .
[Ma 2012] Ma, Y.; Zhang, Z.; Shao, M.; Kang, K.; Shi, X.; Dong, Y.; Li, J. Response of sulfide quinone oxidoreductase to sulfide exposure in the echiuran worm Urechis unicinctus (2012), Mar. Biotechnol., 14, 245-251 .
[Jackson 2022] Jackson, M.R.; Cox, K.D.; Baugh, S.D.P.; Wakeen, L.; Rashad, A.A.; Lam, P.Y.S.; Polyak, B.; Jorns, M.S. Discovery of a first-in-class inhibitor of sulfide quinone oxidoreductase that protects against adverse cardiac remodeling and heart failure (2022), Cardiovasc. Res., 118, 1771-1784 .
[Landry 2019] Landry, A.P.; Moon, S.; Kim, H.; Yadav, P.K.; Guha, A.; Cho, U.S.; Banerjee, R. A catalytic trisulfide in human sulfide quinone oxidoreductase catalyzes coenzyme A persulfide synthesis and inhibits butyrate oxidation (2019), Cell Chem. Biol., 26, 1515-1525.e4 .
[Landry 2021] Landry, A.P.; Ballou, D.P.; Banerjee, R. Hydrogen sulfide oxidation by sulfide quinone oxidoreductase (2021), ChemBioChem, 22, 949-960 .
[Shen 2020] Shen, Y.; Chen, J.; Shen, W.; Chen, C.; Lin, Z.; Li, C. Molecular characterization of a novel sulfide quinone oxidoreductase from the razor clam Sinonovacula constricta and its expression response to sulfide stress (2020), Comp. Biochem. Physiol. B, 239, 110367 .
[Landry 2020] Landry, A.P.; Moon, S.; Bonanata, J.; Cho, U.S.; Coitino, E.L.; Banerjee, R. Dismantling and rebuilding the trisulfide cofactor demonstrates its essential role in human sulfide quinone oxidoreductase (2020), J. Am. Chem. Soc., 142, 14295-14306 .
[Jackson 2019] Jackson, M.R.; Loll, P.J.; Jorns, M.S. X-ray structure of human sulfide quinone oxidoreductase insights into the mechanism of mitochondrial hydrogen sulfide oxidation (2019), Structure, 27, 794-805.e4 .